Pathway figure: Electrophilic Compounds in the Human Diet and Their Role in the Induction of the Transcription Factor NRF2
Paper: Electrophilic Compounds in the Human Diet and Their Role in the Induction of the Transcription Factor NRF2. Celia María Curieses Andrés, et al. Int J Mol Sci. 2024 Mar;25(6). PMC10971185, F27

Caption: The chemical structures of coumarins that exert an anti-inflammatory effect on the intestine by regulating the NRF2 signaling pathway
